LY2828360
Type: synthetic organic

Targets:
- CB2 receptor [Cnr2] (agonist; pKi 7.4; rat; PMID 23795771)
- CB2 receptor [CNR2] (agonist, selective; pEC50 7.7; human; PMID 23795771)
- CB2 receptor [CNR2] (agonist; pKi 7.4; human; PMID 23795771)